Target: SAMD11
Organism: Homo sapiens
Identifier: Q96NU1
Protein name: Sterile alpha motif domain-containing protein 11

Regulation collected from pathway and interaction resources:
- E2F1 (Transcription factor E2F1) regulates transcription of SAMD11 [PAZAR, ReMap, DoRothEA confidence B; PMID 21310950]
- SMARCA4 (SWI/SNF-related matrix-associated actin-dependent regulator of chromatin subfamily A member 4) regulates transcription of SAMD11 [PAZAR; PMID 19505939]

Intercellular roles and location: intracellular